# Sucrose + H2O <=> beta-D-Fructose + alpha-D-Glucose
KEGG reaction R06088

Equation
Sucrose + H2O <=> beta-D-Fructose + alpha-D-Glucose

Compounds
- H2O (C00001, H2O)
- alpha-D-Glucose (C00267, C6H12O6)
- beta-D-Fructose (C02336, C6H12O6)

Enzymes
- alpha-glucosidase (EC 3.2.1.20)
- beta-fructofuranosidase (EC 3.2.1.26)
- sucrose alpha-glucosidase (EC 3.2.1.48)

Orthologs
- alpha-glucosidase (malZ, K01187): Arabidopsis AT5G11720; E. coli malZ
- beta-fructofuranosidase (INV, sacA, K01193): budding yeast SUC2; Arabidopsis ATBETAFRUCT4, FRUCT5, AT1G62660, cwINV4, CWINV5, ATBFRUCT1, CWINV2, cwINV6
- sucrase-isomaltase (SI, K01203): human SI
- maltase-glucoamylase (MGAM, K12047): human MGAM, MGAM2

Comment
- Same as: R00802
